# CFP
Organism: Homo sapiens

Complexes listed under this subunit:
CFP x2 [PDB; PDB:6s08, PDB:6sej, PDB:6rv6, PDB:6s0a, PDB:1w0s, PDB:8q6r, PDB:1w0r, PDB:6rus]